Protein ubiquitination in Mus musculus (Mouse) (part 11 of 12)

Class: Protein modification

Member: Ubiquitin-conjugating enzyme E2 J2, gene Ube2j2, UniProt Q6P073, EC 2.3.2.23
  S-ubiquitinyl-[E1 ubiquitin-activating enzyme]-L-cysteine + [E2 ubiquitin-conjugating enzyme]-L-cysteine = [E1 ubiquitin-activating enzyme]-L-cysteine + S-ubiquitinyl-[E2 ubiquitin-conjugating enzyme]-L-cysteine.
  Location: Endoplasmic reticulum membrane; Single-pass type IV membrane protein
  Evidence for the pathway: by sequence model
Member: Ubiquitin-conjugating enzyme E2 K, gene Ube2k, UniProt P61087, EC 2.3.2.23
  S-ubiquitinyl-[E1 ubiquitin-activating enzyme]-L-cysteine + [E2 ubiquitin-conjugating enzyme]-L-cysteine = [E1 ubiquitin-activating enzyme]-L-cysteine + S-ubiquitinyl-[E2 ubiquitin-conjugating enzyme]-L-cysteine.
  Location: Cytoplasm
  Function: Accepts ubiquitin from the E1 complex and catalyzes its covalent attachment to other proteins. In vitro, in the presence or in the absence of BRCA1-BARD1 E3 ubiquitin-protein ligase complex, catalyzes the synthesis of 'Lys-48'-linked polyubiquitin chains. Does not transfer ubiquitin directly to but elongates monoubiquitinated substrate protein. Mediates the selective degradation of short-lived and abnormal proteins, such as the endoplasmic reticulum-associated degradation (ERAD) of misfolded lumenal proteins. Ubiquitinates huntingtin. May mediate foam cell formation by the suppression of apoptosis of lipid-bearing macrophages through ubiquitination and subsequence degradation of p53/TP53. Proposed to be involved in ubiquitination and proteolytic processing of NF-kappa-B; in vitro supports ubiquitination of NFKB1. Involved in stabilization of CASP12 during ER stress-mediated amyloid-beta neurotoxicity probably by inhibiting proteasome activity; in vitro ubiquitinates CASP12.
  Evidence for the pathway: by sequence model
Member: Ubiquitin-conjugating enzyme E2 L3, gene Ube2l3, UniProt P68037, EC 2.3.2.23
  S-ubiquitinyl-[E1 ubiquitin-activating enzyme]-L-cysteine + [E2 ubiquitin-conjugating enzyme]-L-cysteine = [E1 ubiquitin-activating enzyme]-L-cysteine + S-ubiquitinyl-[E2 ubiquitin-conjugating enzyme]-L-cysteine.
  Location: Nucleus. Cytoplasm
  Function: Ubiquitin-conjugating enzyme E2 that specifically acts with HECT-type and RBR family E3 ubiquitin-protein ligases. Does not function with most RING-containing E3 ubiquitin-protein ligases because it lacks intrinsic E3-independent reactivity with lysine: in contrast, it has activity with the RBR family E3 enzymes, such as PRKN, RNF31 and ARIH1, that function like RING-HECT hybrids. Accepts ubiquitin from the E1 complex and catalyzes its covalent attachment to other proteins. Mediates ubiquitination by the CUL9-RBX1 complex (By similarity). In vitro catalyzes 'Lys-11'-linked polyubiquitination. Involved in the selective degradation of short-lived and abnormal proteins. Down-regulated during the S-phase it is involved in progression through the cell cycle. Regulates nuclear hormone receptors transcriptional activity. May play a role in myelopoiesis.
  Evidence for the pathway: by sequence model
Member: Ubiquitin/ISG15-conjugating enzyme E2 L6, gene Ube2l6, UniProt Q9QZU9, EC 2.3.2.23
  S-ubiquitinyl-[E1 ubiquitin-activating enzyme]-L-cysteine + [E2 ubiquitin-conjugating enzyme]-L-cysteine = [E1 ubiquitin-activating enzyme]-L-cysteine + S-ubiquitinyl-[E2 ubiquitin-conjugating enzyme]-L-cysteine.
  Evidence for the pathway: by sequence model
Member: Ubiquitin-conjugating enzyme E2 N, gene Ube2n, UniProt P61089, EC 2.3.2.23
  S-ubiquitinyl-[E1 ubiquitin-activating enzyme]-L-cysteine + [E2 ubiquitin-conjugating enzyme]-L-cysteine = [E1 ubiquitin-activating enzyme]-L-cysteine + S-ubiquitinyl-[E2 ubiquitin-conjugating enzyme]-L-cysteine. PMID:22424771, PMID:28039360
  Regulation: Activity is inhibited by binding to OTUB1, which prevents 'Lys-63'-linked polyubiquitination (By similarity). Activity is inhibited by GPS2, leading to prevent 'Lys-63'-linked polyubiquitination (PubMed:22424771, PubMed:28039360, PubMed:28123943, PubMed:29499132).
  Location: Nucleus. Cytoplasm
  Evidence for the pathway: by sequence model
Member: (E3-independent) E2 ubiquitin-conjugating enzyme UBE2O, gene Ube2o, UniProt Q6ZPJ3, EC 2.3.2.24
  S-ubiquitinyl-[E1 ubiquitin-activating enzyme]-L-cysteine + [acceptor protein]-L-lysine = [E1 ubiquitin-activating enzyme]-L-cysteine + N(6)-monoubiquitinyl-[acceptor protein]-L-lysine.
  Regulation: Inhibited by inorganic arsenite such as phenylarsenoxides.
  Location: Cytoplasm. Nucleus
  Evidence for the pathway: by sequence model
Member: Ubiquitin-conjugating enzyme E2 Q1, gene Ube2q1, UniProt Q7TSS2, EC 2.3.2.23
  S-ubiquitinyl-[E1 ubiquitin-activating enzyme]-L-cysteine + [E2 ubiquitin-conjugating enzyme]-L-cysteine = [E1 ubiquitin-activating enzyme]-L-cysteine + S-ubiquitinyl-[E2 ubiquitin-conjugating enzyme]-L-cysteine.
  Location: Nucleus. Cell projection, filopodium. Cytoplasm, cytosol
  Function: Catalyzes the covalent attachment of ubiquitin to other proteins (By similarity). Involved in female fertility and embryo implantation (PubMed:23108111). May be involved in hormonal homeostasis in females (PubMed:23108111). Involved in regulation of B4GALT1 cell surface expression, B4GALT1-mediated cell adhesion to laminin and embryoid body formation (PubMed:18511602).
  Evidence for the pathway: by sequence model
Member: Ubiquitin-conjugating enzyme E2 Q2, gene Ube2q2, UniProt Q8K2Z8, EC 2.3.2.23
  S-ubiquitinyl-[E1 ubiquitin-activating enzyme]-L-cysteine + [E2 ubiquitin-conjugating enzyme]-L-cysteine = [E1 ubiquitin-activating enzyme]-L-cysteine + S-ubiquitinyl-[E2 ubiquitin-conjugating enzyme]-L-cysteine.
  Location: Cytoplasm
  Function: Accepts ubiquitin from the E1 complex and catalyzes its covalent attachment to other proteins. In vitro catalyzes 'Lys-48'-linked polyubiquitination.
  Evidence for the pathway: by sequence model
Member: Ubiquitin-conjugating enzyme E2Q-like protein 1, gene Ube2ql1, UniProt A0PJN4, EC 2.3.2.23
  S-ubiquitinyl-[E1 ubiquitin-activating enzyme]-L-cysteine + [E2 ubiquitin-conjugating enzyme]-L-cysteine = [E1 ubiquitin-activating enzyme]-L-cysteine + S-ubiquitinyl-[E2 ubiquitin-conjugating enzyme]-L-cysteine.
  Location: Nucleus
  Function: Probable E2 ubiquitin-protein ligase that catalyzes the covalent attachment of ubiquitin to target proteins. May facilitate the monoubiquitination and degradation of MTOR and CCNE1 through interaction with FBXW7.
  Evidence for the pathway: by sequence model
Member: Ubiquitin-conjugating enzyme E2 R2, gene Ube2r2, UniProt Q6ZWZ2, EC 2.3.2.23
  S-ubiquitinyl-[E1 ubiquitin-activating enzyme]-L-cysteine + [E2 ubiquitin-conjugating enzyme]-L-cysteine = [E1 ubiquitin-activating enzyme]-L-cysteine + S-ubiquitinyl-[E2 ubiquitin-conjugating enzyme]-L-cysteine.
  Regulation: Neddylation of CUL2 in the CRL2(FEM1C) E3 ligase complex increases substrate affinity of UBE2R2 and the ubiquitin-transfer rate in the E2-E3 complex.
  Function: E2 ubiquitin-conjugating enzyme that accepts ubiquitin from an E1 ubiquitin-activating protein, and catalyzes its covalent attachment to other proteins by an E3 ubiquitin-protein ligase complex (By similarity). In vitro catalyzes monoubiquitination and 'Lys-48'-linked polyubiquitination (By similarity). Works in collaboration with various Cul1-RING and Cul2-RING E3 ligase complexes (By similarity). May be involved in degradation of katenin (By similarity).
  Evidence for the pathway: by similarity
Member: Ubiquitin-conjugating enzyme E2 S, gene Ube2s, UniProt Q921J4, EC 2.3.2.23
  S-ubiquitinyl-[E1 ubiquitin-activating enzyme]-L-cysteine + [E2 ubiquitin-conjugating enzyme]-L-cysteine = [E1 ubiquitin-activating enzyme]-L-cysteine + S-ubiquitinyl-[E2 ubiquitin-conjugating enzyme]-L-cysteine.
  Function: Accepts ubiquitin from the E1 complex and catalyzes its covalent attachment to other proteins. Catalyzes 'Lys-11'-linked polyubiquitination. Acts as an essential factor of the anaphase promoting complex/cyclosome (APC/C), a cell cycle-regulated ubiquitin ligase that controls progression through mitosis. Acts by specifically elongating 'Lys-11'-linked polyubiquitin chains initiated by the E2 enzyme UBE2C/UBCH10 on APC/C substrates, enhancing the degradation of APC/C substrates by the proteasome and promoting mitotic exit. Also acts by elongating ubiquitin chains initiated by the E2 enzyme UBE2D1/UBCH5 in vitro; it is however unclear whether UBE2D1/UBCH5 acts as an E2 enzyme for the APC/C in vivo. Also involved in ubiquitination and subsequent degradation of VHL, resulting in an accumulation of HIF1A. In vitro able to promote polyubiquitination using all 7 ubiquitin Lys residues, except 'Lys-48'-linked polyubiquitination.
  Evidence for the pathway: by sequence model
Member: Ubiquitin-conjugating enzyme E2 T, gene Ube2t, UniProt Q9CQ37, EC 2.3.2.23
  S-ubiquitinyl-[E1 ubiquitin-activating enzyme]-L-cysteine + [E2 ubiquitin-conjugating enzyme]-L-cysteine = [E1 ubiquitin-activating enzyme]-L-cysteine + S-ubiquitinyl-[E2 ubiquitin-conjugating enzyme]-L-cysteine.
  Location: Nucleus
  Function: Accepts ubiquitin from the E1 complex and catalyzes its covalent attachment to other proteins. Catalyzes monoubiquitination. Involved in mitomycin-C (MMC)-induced DNA repair: acts as a specific E2 ubiquitin-conjugating enzyme for the Fanconi anemia complex by associating with E3 ubiquitin-protein ligase FANCL and catalyzing monoubiquitination of FANCD2, a key step in the DNA damage pathway. Also mediates monoubiquitination of FANCL and FANCI. May contribute to ubiquitination and degradation of BRCA1. In vitro able to promote polyubiquitination using all 7 ubiquitin Lys residues, but may prefer 'Lys-11'-, 'Lys-27'-, 'Lys-48'- and 'Lys-63'-linked polyubiquitination.
  Evidence for the pathway: by sequence model
Member: Ubiquitin-conjugating enzyme E2 W, gene Ube2w, UniProt Q8VDW4, EC 2.3.2.23, 2.3.2.25
  S-ubiquitinyl-[E1 ubiquitin-activating enzyme]-L-cysteine + [E2 ubiquitin-conjugating enzyme]-L-cysteine = [E1 ubiquitin-activating enzyme]-L-cysteine + S-ubiquitinyl-[E2 ubiquitin-conjugating enzyme]-L-cysteine.
  S-ubiquitinyl-[E1 ubiquitin-activating enzyme]-L-cysteine + [acceptor protein]-N-terminal-amino acid = [E1 ubiquitin-activating enzyme]-L-cysteine + N-terminal-ubiquitinyl-[acceptor protein].
  Location: Nucleus
  Function: Accepts ubiquitin from the E1 complex and catalyzes its covalent attachment to other proteins. Specifically monoubiquitinates the N-terminus of various substrates, including ATXN3, MAPT/TAU, POLR2H/RPB8 and STUB1/CHIP, by recognizing backbone atoms of disordered N-termini (PubMed:21229326, PubMed:21855799). Involved in degradation of misfolded chaperone substrates by mediating monoubiquitination of STUB1/CHIP, leading to recruitment of ATXN3 to monoubiquitinated STUB1/CHIP, and restriction of the length of ubiquitin chain attached to STUB1/CHIP substrates by ATXN3 (PubMed:21855799). After UV irradiation, but not after mitomycin-C (MMC) treatment, acts as a specific E2 ubiquitin-conjugating enzyme for the Fanconi anemia complex by associating with E3 ubiquitin-protein ligase FANCL and catalyzing monoubiquitination of FANCD2, a key step in the DNA damage pathway (PubMed:21229326). In vitro catalyzes 'Lys-11'-linked polyubiquitination. UBE2W-catalyzed ubiquitination also occurs in the presence of inactive RING/U-box type E3s, i.e. lacking the active site cysteine residues to form thioester bonds with ubiquitin, or even in the absence of E3, albeit at a slower rate (By similarity).
  Evidence for the pathway: by sequence model
Member: Ubiquitin-conjugating enzyme E2 Z, gene Ube2z, UniProt Q3UE37, EC 2.3.2.23
  S-ubiquitinyl-[E1 ubiquitin-activating enzyme]-L-cysteine + [E2 ubiquitin-conjugating enzyme]-L-cysteine = [E1 ubiquitin-activating enzyme]-L-cysteine + S-ubiquitinyl-[E2 ubiquitin-conjugating enzyme]-L-cysteine.
  Location: Cytoplasm. Nucleus
  Evidence for the pathway: by sequence model
Member: Ubiquitin-protein ligase E3A, gene Ube3a, UniProt O08759, EC 2.3.2.26
  S-ubiquitinyl-[E2 ubiquitin-conjugating enzyme]-L-cysteine + [acceptor protein]-L-lysine = [E2 ubiquitin-conjugating enzyme]-L-cysteine + N(6)-ubiquitinyl-[acceptor protein]-L-lysine. PMID:20211139, PMID:30020076
  Location: Cytoplasm. Nucleus
  Evidence for the pathway: experimental (PMID:20211139, PMID:30020076)
Member: Ubiquitin-protein ligase E3B, gene Ube3b, UniProt Q9ES34, EC 2.3.2.26
  S-ubiquitinyl-[E2 ubiquitin-conjugating enzyme]-L-cysteine + [acceptor protein]-L-lysine = [E2 ubiquitin-conjugating enzyme]-L-cysteine + N(6)-ubiquitinyl-[acceptor protein]-L-lysine.
  Location: Postsynaptic density
  Function: E3 ubiquitin-protein ligase which accepts ubiquitin from an E2 ubiquitin-conjugating enzyme in the form of a thioester and then directly transfers the ubiquitin to targeted substrates. Ubiquitinates BCKDK and targets it for degradation, thereby regulating various metabolic processes (PubMed:30808755). Involved in the positive regulation of neurite branching in hippocampal neurons and the control of neuronal spine number and morphology, through the ubiquitination of PPP3CC (PubMed:30808755, PubMed:32249816).
Member: Ubiquitin-protein ligase E3C, gene Ube3c, UniProt Q80U95, EC 2.3.2.26
  S-ubiquitinyl-[E2 ubiquitin-conjugating enzyme]-L-cysteine + [acceptor protein]-L-lysine = [E2 ubiquitin-conjugating enzyme]-L-cysteine + N(6)-ubiquitinyl-[acceptor protein]-L-lysine.
  Evidence for the pathway: by similarity
Member: E3 ubiquitin-protein ligase E3D, gene Ube3d, UniProt Q8BX13, EC 2.3.2.26
  S-ubiquitinyl-[E2 ubiquitin-conjugating enzyme]-L-cysteine + [acceptor protein]-L-lysine = [E2 ubiquitin-conjugating enzyme]-L-cysteine + N(6)-ubiquitinyl-[acceptor protein]-L-lysine.
  Location: Cytoplasm
  Evidence for the pathway: by similarity
Member: Ubiquitin conjugation factor E4 A, gene Ube4a, UniProt E9Q735, EC 2.3.2.27
  S-ubiquitinyl-[E2 ubiquitin-conjugating enzyme]-L-cysteine + [acceptor protein]-L-lysine = [E2 ubiquitin-conjugating enzyme]-L-cysteine + N(6)-ubiquitinyl-[acceptor protein]-L-lysine. PMID:11435423
  Location: Cytoplasm
  Evidence for the pathway: experimental (PMID:11435423)
Member: Ubiquitin conjugation factor E4 B, gene Ube4b, UniProt Q9ES00, EC 2.3.2.27
  S-ubiquitinyl-[E2 ubiquitin-conjugating enzyme]-L-cysteine + [acceptor protein]-L-lysine = [E2 ubiquitin-conjugating enzyme]-L-cysteine + N(6)-ubiquitinyl-[acceptor protein]-L-lysine. PMID:11435423
  Location: Cytoplasm. Nucleus
  Function: Ubiquitin-protein ligase that probably functions as an E3 ligase in conjunction with specific E1 and E2 ligases (PubMed:11435423). May also function as an E4 ligase mediating the assembly of polyubiquitin chains on substrates ubiquitinated by another E3 ubiquitin ligase (By similarity). May regulate myosin assembly in striated muscles together with STUB1 and VCP/p97 by targeting myosin chaperone UNC45B for proteasomal degradation (By similarity).
  Evidence for the pathway: experimental (PMID:11435423)
Member: RING finger protein 37, gene Ubox5, UniProt Q925F4, EC 2.3.2.27
  S-ubiquitinyl-[E2 ubiquitin-conjugating enzyme]-L-cysteine + [acceptor protein]-L-lysine = [E2 ubiquitin-conjugating enzyme]-L-cysteine + N(6)-ubiquitinyl-[acceptor protein]-L-lysine. PMID:11435423
  Location: Nucleus
  Evidence for the pathway: experimental (PMID:11435423)
Member: E3 ubiquitin-protein ligase UBR1, gene Ubr1, UniProt O70481, EC 2.3.2.27
  S-ubiquitinyl-[E2 ubiquitin-conjugating enzyme]-L-cysteine + [acceptor protein]-L-lysine = [E2 ubiquitin-conjugating enzyme]-L-cysteine + N(6)-ubiquitinyl-[acceptor protein]-L-lysine. PMID:14585983, PMID:19008229
  Location: Cytoplasm, cytosol
  Function: E3 ubiquitin-protein ligase which is a component of the N-end rule pathway (PubMed:11689692, PubMed:14585983, PubMed:16311597, PubMed:19008229). Recognizes and binds proteins bearing specific N-terminal residues (N-degrons) that are destabilizing according to the N-end rule, leading to their ubiquitination and subsequent degradation (PubMed:11689692, PubMed:14585983, PubMed:16311597, PubMed:19008229). Recognizes both type-1 and type-2 N-degrons, containing positively charged amino acids (Arg, Lys and His) and bulky and hydrophobic amino acids, respectively (PubMed:19008229). Does not ubiquitinate proteins that are acetylated at the N-terminus (By similarity). In contrast, it strongly binds methylated N-degrons (By similarity). Binds leucine and is a negative regulator of the leucine-mTOR signaling pathway, thereby controlling cell growth (By similarity).
  Evidence for the pathway: experimental (PMID:14585983, PMID:19008229)
Member: E3 ubiquitin-protein ligase UBR2, gene Ubr2, UniProt Q6WKZ8, EC 2.3.2.27
  S-ubiquitinyl-[E2 ubiquitin-conjugating enzyme]-L-cysteine + [acceptor protein]-L-lysine = [E2 ubiquitin-conjugating enzyme]-L-cysteine + N(6)-ubiquitinyl-[acceptor protein]-L-lysine. PMID:14585983, PMID:19008229, PMID:31268597
  Location: Nucleus. Chromosome
  Function: E3 ubiquitin-protein ligase which is a component of the N-end rule pathway (PubMed:14585983, PubMed:19008229, PubMed:30872531, PubMed:31268597). Recognizes and binds to proteins bearing specific N-terminal residues (N-degrons) that are destabilizing according to the N-end rule, leading to their ubiquitination and subsequent degradation (PubMed:14585983, PubMed:19008229, PubMed:30872531, PubMed:31268597). Recognizes both type-1 and type-2 N-degrons, containing positively charged amino acids (Arg, Lys and His) and bulky and hydrophobic amino acids, respectively (PubMed:19008229). Does not ubiquitinate proteins that are acetylated at the N-terminus (By similarity). In contrast, it strongly binds methylated N-degrons (By similarity). Plays a critical role in chromatin inactivation and chromosome-wide transcriptional silencing during meiosis via ubiquitination of histone H2A (PubMed:14585983, PubMed:20080676). Binds leucine and is a negative regulator of the leucine-mTOR signaling pathway, thereby controlling cell growth (By similarity). Required for spermatogenesis, promotes, with Tex19.1, SPO11-dependent recombination foci to accumulate and drive robust homologous chromosome synapsis (PubMed:28708824). Polyubiquitinates LINE-1 retrotransposon encoded, LIRE1, which induces degradation, inhibiting LINE-1 retrotransposon mobilization (PubMed:28806172). Catalyzes ubiquitination and degradation of the N-terminal part of NLRP1B following NLRP1B activation by pathogens and other damage-associated signals: ubiquitination promotes degradation of the N-terminal part and subsequent release of the cleaved C-terminal part of NLRP1B, which polymerizes and forms the NLRP1B inflammasome followed by host cell pyroptosis (PubMed:30872531, PubMed:31268597). Plays a role in T-cell receptor signaling by inducing 'Lys-63'-linked ubiquitination of lymphocyte cell-specific kinase LCK (PubMed:38225265). This activity is regulated by DUSP22, which induces 'Lys-48'-linked ubiquitination of UBR2, leading to its proteasomal degradation by SCF E3 ubiquitin-protein ligase complex (By similarity).
  Evidence for the pathway: experimental (PMID:14585983, PMID:19008229, PMID:30872531)
Member: E3 ubiquitin-protein ligase UBR3, gene Ubr3, UniProt Q5U430, EC 2.3.2.27
  S-ubiquitinyl-[E2 ubiquitin-conjugating enzyme]-L-cysteine + [acceptor protein]-L-lysine = [E2 ubiquitin-conjugating enzyme]-L-cysteine + N(6)-ubiquitinyl-[acceptor protein]-L-lysine.
  Location: Membrane; Multi-pass membrane protein
Member: E3 ubiquitin-protein ligase UBR4, gene Ubr4, UniProt A2AN08, EC 2.3.2.27
  S-ubiquitinyl-[E2 ubiquitin-conjugating enzyme]-L-cysteine + [acceptor protein]-L-lysine = [E2 ubiquitin-conjugating enzyme]-L-cysteine + N(6)-ubiquitinyl-[acceptor protein]-L-lysine. PMID:19008229
  Location: Cytoplasm. Cytoplasm, cytoskeleton. Endosome. Nucleus
  Evidence for the pathway: experimental (PMID:16055722, PMID:19008229)
Member: E3 ubiquitin-protein ligase UBR5, gene Ubr5, UniProt Q80TP3, EC 2.3.2.26
  S-ubiquitinyl-[E2 ubiquitin-conjugating enzyme]-L-cysteine + [acceptor protein]-L-lysine = [E2 ubiquitin-conjugating enzyme]-L-cysteine + N(6)-ubiquitinyl-[acceptor protein]-L-lysine. PMID:19008229
  Location: Nucleus. Cytoplasm
  Function: E3 ubiquitin-protein ligase involved in different protein quality control pathways in the cytoplasm and nucleus (PubMed:16055722, PubMed:19008229). Mainly acts as a ubiquitin chain elongator that extends pre-ubiquitinated substrates (By similarity). Component of the N-end rule pathway: ubiquitinates proteins bearing specific N-terminal residues that are destabilizing according to the N-end rule, leading to their degradation (PubMed:16055722, PubMed:19008229). Recognizes type-1 N-degrons, containing positively charged amino acids (Arg, Lys and His) (PubMed:16055722, PubMed:19008229). Together with UBR4, part of a cytoplasm protein quality control pathway that prevents protein aggregation by catalyzing assembly of heterotypic 'Lys-11'-/'Lys-48'-linked branched ubiquitin chains on aggregated proteins, leading to substrate recognition by the segregase p97/VCP and degradation by the proteasome: UBR5 is probably branching multiple 'Lys-48'-linked chains of substrates initially modified with mixed conjugates by UBR4 (By similarity). Together with ITCH, catalyzes 'Lys-48'-/'Lys-63'-branched ubiquitination of TXNIP, leading to its degradation: UBR5 mediates branching of 'Lys-48'-linked chains of substrates initially modified with 'Lys-63'-linked conjugates by ITCH (By similarity). Catalytic component of a nuclear protein quality control pathway that mediates ubiquitination and degradation of unpaired transcription factors (i.e. transcription factors that are not assembled into functional multiprotein complexes): specifically recognizes and binds degrons that are not accessible when transcription regulators are associated with their coactivators (By similarity). Ubiquitinates various unpaired transcription regulators (MYC, SUPT4H1, SUPT5H, CDC20 and MCRS1), as well as ligand-bound nuclear receptors (ESR1, NR1H3, NR3C1, PGR, RARA, RXRA and VDR) that are not associated with their nuclear receptor coactivators (NCOAs) (By similarity). Involved in maturation and/or transcriptional regulation of mRNA by mediating polyubiquitination and activation of CDK9 (By similarity). Also acts as a regulator of DNA damage response by acting as a suppressor of RNF168, an E3 ubiquitin-protein ligase that promotes accumulation of 'Lys-63'-linked histone H2A and H2AX at DNA damage sites, thereby acting as a guard against excessive spreading of ubiquitinated chromatin at damaged chromosomes (By similarity). Regulates DNA topoisomerase II binding protein (TopBP1) in the DNA damage response (By similarity). Ubiquitinates acetylated PCK1 (By similarity). Acts as a positive regulator of the canonical Wnt signaling pathway by mediating (1) ubiquitination and stabilization of CTNNB1, and (2) 'Lys-48'-linked ubiquitination and degradation of TLE3 (By similarity). Promotes disassembly of the mitotic checkpoint complex (MCC) from the APC/C complex by catalyzing ubiquitination of BUB1B, BUB3 and CDC20 (By similarity). Plays an essential role in extraembryonic development (PubMed:15282321). Required for the maintenance of skeletal tissue homeostasis by acting as an inhibitor of hedgehog (HH) signaling (PubMed:27299863, PubMed:33819267). Mediates the ubiquitin-dependent proteasomal degradation of unphosphorylated retinoblastoma protein RB1 during the G1 phase of the cell cycle, progressively reducing RB1 concentration in G1 to promote passage through the G1-S transition (By similarity). Mediates also the 'Lys-48'-linked ubiquitination and proteasomal degradation of the chromatin regulator ATAD2, thereby antagonistically regulating the expression of cell cycle-related genes including PLK1, CDK1, CCNB2, and CCNA2 (By similarity). Acts cooperatively with TRIP12 to assemble 'Lys-29'/'Lys-48'-branched ubiquitin chains that promote proteasomal degradation of substrates that are otherwise protected by deubiquitination by the activity of OTUD5, which readily cleaves 'Lys-48' but not 'Lys-29' linkages (By similarity). Acts as a guardian of genome integrity by specifically recognizing and polyubiquitinating the APOBEC3 cytidine deaminases APOBEC3B and APOBEC3H-I in their non-RNA-bound state, targeting them for proteasomal degradation and thereby limiting APOBEC3-driven hypermutation of genomic DNA (By similarity).
  Evidence for the pathway: experimental (PMID:19008229)
Member: Putative E3 ubiquitin-protein ligase UBR7, gene Ubr7, UniProt Q8BU04, EC 2.3.2.27
  S-ubiquitinyl-[E2 ubiquitin-conjugating enzyme]-L-cysteine + [acceptor protein]-L-lysine = [E2 ubiquitin-conjugating enzyme]-L-cysteine + N(6)-ubiquitinyl-[acceptor protein]-L-lysine.
  Function: E3 ubiquitin-protein ligase which is a component of the N-end rule pathway. Recognizes and binds to proteins bearing specific N-terminal residues that are destabilizing according to the N-end rule, leading to their ubiquitination and subsequent degradation.
Member: E3 ubiquitin-protein ligase UHRF1, gene Uhrf1, UniProt Q8VDF2, EC 2.3.2.27
  S-ubiquitinyl-[E2 ubiquitin-conjugating enzyme]-L-cysteine + [acceptor protein]-L-lysine = [E2 ubiquitin-conjugating enzyme]-L-cysteine + N(6)-ubiquitinyl-[acceptor protein]-L-lysine. PMID:26065575, PMID:29053958, PMID:30392929
  Regulation: In oocytes and preimplantation embryos, E3 ubiquitin-protein ligase activity is inhibited by cytoplasmic lattices, which trap UHRF1 in a compact autoinhibited conformation.
  Location: Nucleus. Chromosome
  Function: E3 ubiquitin-protein ligase that acts as a key epigenetic regulator by bridging DNA methylation and chromatin modification (PubMed:12058012, PubMed:12084726, PubMed:14993289, PubMed:17673620, PubMed:26065575, PubMed:30392929). Plays a key role in DNA methylation inheritance by promoting recruitment of DNMT1 to hemimethylated DNA and ensure faithful propagation of the DNA methylation patterns through DNA replication (PubMed:17673620, PubMed:21268065, PubMed:26065575). Acts both as a histone reader and writer: specifically recognizes and binds (1) hemimethylated DNA at replication forks and (2) histone H3 trimethylated at 'Lys-9' and unmethylated at 'Arg-2' (H3K9me3 and H3R2me0, respectively), thereby activating its E3 ubiquitin-protein ligase activity (PubMed:15361834, PubMed:17994007, PubMed:18772888, PubMed:18772891, PubMed:21489993, PubMed:26065575). UHRF1 then mediates histone H3 'Lys-18' monoubiquitination (H3K18ub), a docking site for DNMT1, leading to DNMT1 recruitment and replication-coupled DNA methylation maintenance (PubMed:26065575, PubMed:29053958, PubMed:30392929). Also mediates histone H3 'Lys-14' and 'Lys-23' ubiquitination (H3K14ub and H3K23ub) at lower level (PubMed:29053958). Histone ubiquitin ligase activity also stimulates the methyltransferase activity of SUV39H1 and/or SUV39H2, promoting accumulation of H3K9me3 histone mark to reinformce heterochromatin state (By similarity). Enriched in pericentric heterochromatin where it recruits different chromatin modifiers required for this chromatin replication (By similarity). Also localizes to euchromatic regions where it negatively regulates transcription possibly by impacting DNA methylation and histone modifications (By similarity). Plays a role in DNA repair by cooperating with UHRF2 to ensure recruitment of FANCD2 to interstrand cross-links (ICLs) leading to FANCD2 activation (By similarity). Also ubiquitinates non-histone proteins, such as histone H3, KIF11 and PML (By similarity). Acts as a critical player of proper spindle architecture by catalyzing the 'Lys-63'-linked ubiquitination of KIF11, thereby controlling KIF11 localization on the spindle (By similarity).
  Evidence for the pathway: experimental (PMID:26065575, PMID:29053958, PMID:30392929)
Member: E3 ubiquitin-protein ligase UHRF2, gene Uhrf2, UniProt Q7TMI3, EC 2.3.2.27
  S-ubiquitinyl-[E2 ubiquitin-conjugating enzyme]-L-cysteine + [acceptor protein]-L-lysine = [E2 ubiquitin-conjugating enzyme]-L-cysteine + N(6)-ubiquitinyl-[acceptor protein]-L-lysine.
  Regulation: E3 ligase activity is robustly activated by 5-hydroxy-methylcytosine.
  Location: Nucleus. Chromosome
  Function: E3 ubiquitin ligase that plays important roles in DNA methylation, histone modifications, cell cycle and DNA repair. Acts as a specific reader for 5-hydroxymethylcytosine (5hmC) and thereby recruits various substrates to these sites to ubiquitinate them (PubMed:23434322, PubMed:28402695). This activity also allows the maintenance of 5mC levels at specific genomic loci and regulates neuron-related gene expression (PubMed:28115522). Participates in cell cycle regulation by ubiquitinating cyclins CCND1 and CCNE1 and thus inducing G1 arrest. Also ubiquitinates PCNP leading to its degradation by the proteasome. Plays an active role in DNA damage repair by ubiquitinating p21/CDKN1A leading to its proteasomal degradation. Also promotes DNA repair by acting as an interstrand cross-links (ICLs) sensor. Mechanistically, cooperates with UHRF1 to ensure recruitment of FANCD2 to ICLs, leading to FANCD2 monoubiquitination and subsequent activation. Contributes to UV-induced DNA damage response by physically interacting with ATR in response to irradiation, thereby promoting ATR activation (By similarity).
Member: Putative E3 ubiquitin-protein ligase UNKL, gene Unkl, UniProt Q5FWH2, EC 2.3.2.-
  Location: Cytoplasm. Nucleus
  Function: May participate in a protein complex showing an E3 ligase activity regulated by Rac1. Ubiquitination is directed towards itself and possibly other substrates, such as Baf60b/Smarcd2. Intrinsic E3 ligase activity has not been proven.
Member: Ubiquitin carboxyl-terminal hydrolase 9Y, gene Usp9y, UniProt F8VPU6, EC 3.4.19.12
  Thiol-dependent hydrolysis of ester, thioester, amide, peptide and isopeptide bonds formed by the C-terminal Gly of ubiquitin (a 76-residue protein attached to proteins as an intracellular targeting signal).
  Function: Deubiquitinase that mediates deubiquitination of target proteins. May stabilize target proteins that are important for male germ cell development.
  Evidence for the pathway: by similarity
Member: von Hippel-Lindau disease tumor suppressor, gene Vhl, UniProt P40338
  Location: Cytoplasm. Cell membrane; Peripheral membrane protein. Endoplasmic reticulum. Nucleus
  Function: Involved in the ubiquitination and subsequent proteasomal degradation via the von Hippel-Lindau ubiquitination complex. Seems to act as a target recruitment subunit in the E3 ubiquitin ligase complex and recruits hydroxylated hypoxia-inducible factor (HIF) under normoxic conditions. Involved in transcriptional repression through interaction with HIF1A, HIF1AN and histone deacetylases. Ubiquitinates, in an oxygen-responsive manner, ADRB2. Acts as a negative regulator of mTORC1 by promoting ubiquitination and degradation of RPTOR.
  Evidence for the pathway: by similarity
Member: GATOR2 complex protein WDR24, gene Wdr24, UniProt Q8CFJ9, EC 2.3.2.27
  S-ubiquitinyl-[E2 ubiquitin-conjugating enzyme]-L-cysteine + [acceptor protein]-L-lysine = [E2 ubiquitin-conjugating enzyme]-L-cysteine + N(6)-ubiquitinyl-[acceptor protein]-L-lysine.
  Regulation: The GATOR2 complex is negatively regulated by the upstream amino acid sensors CASTOR1 and SESN2, which sequester the GATOR2 complex in absence of amino acids. In the presence of abundant amino acids, GATOR2 is released from CASTOR1 and SESN2 and activated.
  Location: Lysosome membrane
  Function: Catalytic component of the GATOR2 complex, a multiprotein complex that acts as an activator of the amino acid-sensing branch of the mTORC1 signaling pathway (PubMed:36528027). The GATOR2 complex indirectly activates mTORC1 through the inhibition of the GATOR1 subcomplex (By similarity). GATOR2 probably acts as an E3 ubiquitin-protein ligase toward GATOR1 (By similarity). In the presence of abundant amino acids, the GATOR2 complex mediates ubiquitination of the NPRL2 core component of the GATOR1 complex, leading to GATOR1 inactivation (By similarity). In the absence of amino acids, GATOR2 is inhibited, activating the GATOR1 complex (By similarity). In addition to its role in regulation of the mTORC1 complex, promotes the acidification of lysosomes and facilitates autophagic flux (By similarity). Within the GATOR2 complex, WDR24 constitutes the catalytic subunit that mediates 'Lys-6'-linked ubiquitination of NPRL2 (By similarity).
  Evidence for the pathway: by similarity
Member: WD and tetratricopeptide repeats protein 1, gene Wdtc1, UniProt Q80ZK9
  Function: May function as a substrate receptor for CUL4-DDB1 E3 ubiquitin-protein ligase complex.
Member: WD repeat and SOCS box-containing protein 1, gene Wsb1, UniProt O54927
  Function: Probable substrate-recognition component of a SCF-like ECS (Elongin-Cullin-SOCS-box protein) E3 ubiquitin ligase complex which mediates the ubiquitination and subsequent proteasomal degradation of target proteins. Recognizes type II iodothyronine deiodinase/DIO2. Confers constitutive instability to HIPK2 through proteasomal degradation (By similarity).
Member: WD repeat and SOCS box-containing protein 2, gene Wsb2, UniProt O54929
  Function: May be a substrate-recognition component of a SCF-like ECS (Elongin-Cullin-SOCS-box protein) E3 ubiquitin ligase complex which mediates the ubiquitination and subsequent proteasomal degradation of target proteins.
Member: NEDD4-like E3 ubiquitin-protein ligase WWP1, gene Wwp1, UniProt Q8BZZ3, EC 2.3.2.26
  S-ubiquitinyl-[E2 ubiquitin-conjugating enzyme]-L-cysteine + [acceptor protein]-L-lysine = [E2 ubiquitin-conjugating enzyme]-L-cysteine + N(6)-ubiquitinyl-[acceptor protein]-L-lysine. PMID:18724389, PMID:18806757, PMID:19561640, PMID:34161574
  Regulation: Activated by NDFIP1- and NDFIP2-binding.
  Location: Cytoplasm. Cell membrane; Peripheral membrane protein. Cell projection, cilium. Nucleus. Cell junction
  Evidence for the pathway: experimental (PMID:18724389, PMID:18806757, PMID:19561640, PMID:34161574)
Member: NEDD4-like E3 ubiquitin-protein ligase WWP2, gene Wwp2, UniProt Q9DBH0, EC 2.3.2.26
  S-ubiquitinyl-[E2 ubiquitin-conjugating enzyme]-L-cysteine + [acceptor protein]-L-lysine = [E2 ubiquitin-conjugating enzyme]-L-cysteine + N(6)-ubiquitinyl-[acceptor protein]-L-lysine.
  Regulation: Activated by NDFIP1- and NDFIP2-binding.
  Location: Nucleus
  Function: E3 ubiquitin-protein ligase which accepts ubiquitin from an E2 ubiquitin-conjugating enzyme in the form of a thioester and then directly transfers the ubiquitin to targeted substrates. Polyubiquitinates POU5F1 by 'Lys-63'-linked conjugation and promotes it to proteasomal degradation; regulates POU5F1 protein level during differentiation of embryonal carcinoma cells (ECCs) but not in undifferentiated ECCs and embryonic stem cells (ESCs). Ubiquitinates EGR2 and promotes it to proteasomal degradation; in T-cells the ubiquitination inhibits activation-induced cell death. Ubiquitinates SLC11A2; the ubiquitination is enhanced by presence of NDFIP1 and NDFIP2. Ubiquitinates RPB1 and promotes it to proteasomal degradation.
Member: E3 ubiquitin-protein ligase ZFP91, gene Zfp91, UniProt Q62511, EC 2.3.2.27
  S-ubiquitinyl-[E2 ubiquitin-conjugating enzyme]-L-cysteine + [acceptor protein]-L-lysine = [E2 ubiquitin-conjugating enzyme]-L-cysteine + N(6)-ubiquitinyl-[acceptor protein]-L-lysine.
  Location: Nucleus
  Function: DNA-binding transcription factor. Also acts as an atypical E3 ubiquitin-protein ligase that mediates 'Lys-63'-linked ubiquitination of MAP3K14/NIK, leading to stabilize and activate MAP3K14/NIK. It thereby acts as an activator of the non-canonical NF-kappa-B2/NFKB2 pathway. May also play an important role in cell proliferation and/or anti-apoptosis.
  Evidence for the pathway: by similarity
Member: E3 ubiquitin-protein ligase ZNF598, gene Znf598, UniProt Q80YR4, EC 2.3.2.27
  S-ubiquitinyl-[E2 ubiquitin-conjugating enzyme]-L-cysteine + [acceptor protein]-L-lysine = [E2 ubiquitin-conjugating enzyme]-L-cysteine + N(6)-ubiquitinyl-[acceptor protein]-L-lysine.
  Location: Cytoplasm, cytosol
  Evidence for the pathway: by similarity
Member: Ubiquitin ligase substrate adapter ZNRD2, gene Znrd2, UniProt P56873
  Cofactors: Zn(2+)
  Location: Cytoplasm, cytosol
  Function: Ubiquitin ligase substrate adapter that functions in the protein complex assembly quality control pathway that promotes the proteasomal elimination of unassembled protein complex subunits and incomplete sub-assemblies. As part of the protein complex assembly quality control pathway, links the E3 ubiquitin ligase HERC2 to unassembled chaperonin-containing TCP-1 complex (CCT) subunits.
  Evidence for the pathway: by similarity
Member: E3 ubiquitin-protein ligase ZNRF1, gene Znrf1, UniProt Q91V17, EC 2.3.2.27
  S-ubiquitinyl-[E2 ubiquitin-conjugating enzyme]-L-cysteine + [acceptor protein]-L-lysine = [E2 ubiquitin-conjugating enzyme]-L-cysteine + N(6)-ubiquitinyl-[acceptor protein]-L-lysine.
  Location: Endosome. Lysosome. Membrane; Peripheral membrane protein. Cytoplasmic vesicle, secretory vesicle, synaptic vesicle membrane; Peripheral membrane protein
  Evidence for the pathway: by similarity
Member: E3 ubiquitin-protein ligase ZNRF2, gene Znrf2, UniProt Q71FD5, EC 2.3.2.27
  S-ubiquitinyl-[E2 ubiquitin-conjugating enzyme]-L-cysteine + [acceptor protein]-L-lysine = [E2 ubiquitin-conjugating enzyme]-L-cysteine + N(6)-ubiquitinyl-[acceptor protein]-L-lysine.
  Location: Endosome membrane; Peripheral membrane protein. Lysosome membrane; Peripheral membrane protein. Presynaptic cell membrane; Peripheral membrane protein. Cytoplasm
